An enzyme

Reaction:
* Hydrolysis of proteins with specificity similar to that of pepsin A
* prefers hydrophobic residues at P1 and P1', but does not cleave Ala14-Leu in the B chain of insulin or Z-Glu-Tyr. Clots milk

This enzyme is endothiapepsin.
EC 3.4.23.22
Class: Hydrolases > Acting on peptide bonds (peptidases) > Aspartic endopeptidases
Also called: Endothia aspartic proteinase; Endothia acid proteinase; Endothia parasitica acid proteinase; Endothia parasitica aspartic proteinase

Comment:
* From the ascomycete Endothia parasitica. In peptidase family A1 (pepsin A family).

Orthologs:
* endothiapepsin (EAPA, K20737)

History:
* EC 3.4.23.22 created 1992 (EC 3.4.23.6 created 1992 (EC 3.4.23.6 created 1961 as EC 3.4.4.17, transferred 1972 to EC 3.4.23.6, modified 1981 [EC 3.4.23.7, EC 3.4.23.8, EC 3.4.23.9, EC 3.4.23.10, EC 3.4.99.1, EC 3.4.99.15 and EC 3.4.99.25 all created 1972 and incorporated 1978], part incorporated 1992)

References:
* Whitaker and J.R. Protease of Endothia parasitica. Methods Enzymol 19:436-445 (1970)
* Williams DC et al. Hydrolysis of peptide bonds of the oxidized B-chain of insulin by Endothia parasitica protease. Arch Biochem Biophys 149:52-61 (1972) PMID:4552802
* Barkholt V. Amino acid sequence of endothiapepsin. Complete primary structure of the aspartic protease from Endothia parasitica. Eur J Biochem 167:327-38 (1987) PMID:3305016
* Cooper J et al. The structure of a synthetic pepsin inhibitor complexed with endothiapepsin. Eur J Biochem 169:215-21 (1987) PMID:3119339
